# Insr (insulin receptor)

Organism: Mus musculus
Source: PhosphoSitePlus kinase-substrate dataset
Notation: residue and position, then seven residues on each side, with modifiable residues in lower case

Substrates (7):
- Cav1 (caveolin 1, caveolae protein): Y14 VDsEGHLytVPIREQ (in vivo)
- Fabp4 (fatty acid binding protein 4, adipocyte): Y20 sSENFDDyMkEVGVG in Lipocalin (in vitro)
- Irs2 (insulin receptor substrate 2): Y628 YNPyPEDyGDIEIGs (in vitro, human kinase); Y624 PKVAYNPyPEDyGDI (in vitro, human kinase)
- Sh2b2 (SH2B adaptor protein 2): Y618 ARAVENQySFY____ (in vivo)
- Socs3 (suppressor of cytokine signaling 3): Y204 VNGHLDSyEKVTQLP (in vitro, human kinase)
- Stat5b (signal transducer and activator of transcription 5B): Y699 TAkAADGyVKPQIKQ (in vitro, human kinase)
- Stxbp3 (syntaxin binding protein 3): Y521 RQKPRTNyLELDRKN in Sec1 (in vitro, human kinase); Y521 RQKPRTNyLELDRKN in Sec1 (in vitro)
